# pamapimod
Type: synthetic organic

Targets:
- mitogen-activated protein kinase 10 [MAPK10] (inhibitor, inhibition; pKd 7.7; human; PMID 21375264)
- mitogen-activated protein kinase 11 [MAPK11] (inhibitor, inhibition; pKd 6.9; human; PMID 21375264)
- mitogen-activated protein kinase 14 [MAPK14] (inhibitor, inhibition, selective; pKd 8.9; human; PMID 21375264)
- mitogen-activated protein kinase 8 [MAPK8] (inhibitor, inhibition; pKd 6.7; human; PMID 21375264)
- mitogen-activated protein kinase 9 [MAPK9] (inhibitor, inhibition; pKd 7.8; human; PMID 21375264)